Reaction: 3-O-(beta-D-xylosyl)-L-seryl-[protein] + UDP-alpha-D-galactose = 3-O-(beta-D-galactosyl-(1->4)-beta-D-xylosyl)-L-seryl-[protein] + UDP
Not balanced or not checked.

The same reaction in each source database:
- Rhea: 3-O-(beta-D-xylosyl)-L-seryl-[protein] + UDP-alpha-D-galactose = 3-O-(beta-D-galactosyl-(1->4)-beta-D-xylosyl)-L-seryl-[protein] + UDP + H(+)

Names: xylosylprotein 4-beta-galactosyltransferase
EC numbers: 2.4.1.133 (xylosylprotein 4-beta-galactosyltransferase)
Source identifiers: Rhea 15297
MetaNetX MNXR165723
